RHEA:25739: N-hydroxy-L-pentahomomethionine + reduced [NADPH--hemoprotein reductase] + O2 = N,N-dihydroxy-L-pentahomomethionine + oxidized [NADPH--hemoprotein reductase] + H2O + H(+)

Left side:
- N-hydroxy-L-pentahomomethionine [N-hydroxy-L-pentahomomethioninate]: CHEBI:134670; formula C10H20NO3S, charge -1; SMILES CSCCCCCCC[C@H](NO)C(=O)[O-]
- reduced [NADPH--hemoprotein reductase]: GENERIC:11964; reactive part FMNH2 (CHEBI:57618)
- O2 [dioxygen]: CHEBI:15379; formula O2, charge 0; SMILES O=O
Right side:
- N,N-dihydroxy-L-pentahomomethionine [N,N-dihydroxy-L-pentahomomethioninate]: CHEBI:134671; formula C10H20NO4S, charge -1; SMILES CSCCCCCCC[C@@H](C(=O)[O-])N(O)O
- oxidized [NADPH--hemoprotein reductase]: GENERIC:11965; reactive part FMN (CHEBI:58210)
- H2O [water]: CHEBI:15377; formula H2O, charge 0; SMILES O
- H(+) [hydron]: CHEBI:15378; formula H, charge 1; SMILES [H+]
Reaction SMILES (left to right): CSCCCCCCC[C@H](NO)C(=O)[O-].CC1=C(C)C=C2C(=C1)NC1=C(NC(=O)NC1=O)N2C[C@H](O)[C@H](O)[C@H](O)COP(=O)([O-])[O-].O=O>>CSCCCCCCC[C@@H](C(=O)[O-])N(O)O.CC1=C(C)C=C2C(=C1)/N=C1/C(=O)[N-]C(=O)N=C1N2C[C@H](O)[C@H](O)[C@H](O)COP(=O)([O-])[O-].[H]O[H].[H+]
Status: approved, chemically balanced.
Cross-references: MetaCyc RXN-13004
Comment: RHEA:25739 part of RHEA:33291
Specific form of: an L-N-hydroxypolyhomomethionine + reduced [NADPH--hemoprotein reductase] + O2 = an L-N,N-dihydroxypolyhomomethionine + oxidized [NADPH--hemoprotein reductase] + H2O + H(+) (RHEA:51976)

Literature: PMID:12609033, PMID:11133994
